Participants:
- (4R)-hydroxy-(6R)-2,2,6-trimethylcyclohexanone [(4R,6R)-hydroxy-2,2,6-trimethylcyclohexanone]: CHEBI:86399; formula C9H16O2, charge 0; SMILES C[C@@H]1C[C@@H](O)CC(C)(C)C1=O
- NAD(+) [NAD(1−)]: CHEBI:57540; formula C21H26N7O14P2, charge -1; SMILES NC(=O)c1ccc[n+]([C@@H]2O[C@H](COP(=O)([O-])OP(=O)([O-])OC[C@H]3O[C@@H](n4cnc5c(N)ncnc54)[C@H](O)[C@@H]3O)[C@@H](O)[C@H]2O)c1
- (6R)-2,2,6-trimethyl-1,4-cyclohexanedione [levodione]: CHEBI:86400; formula C9H14O2, charge 0; SMILES C[C@@H]1CC(=O)CC(C)(C)C1=O
- NADH [NADH(2−)]: CHEBI:57945; formula C21H27N7O14P2, charge -2; SMILES NC(=O)C1=CN([C@@H]2O[C@H](COP(=O)([O-])OP(=O)([O-])OC[C@H]3O[C@@H](n4cnc5c(N)ncnc54)[C@H](O)[C@@H]3O)[C@@H](O)[C@H]2O)C=CC1
- H(+) [hydron]: CHEBI:15378; formula H, charge 1; SMILES [H+]
Reaction SMILES (left to right): C[C@@H]1C[C@@H](O)CC(C)(C)C1=O.NC(=O)C1=CC=C[N+]([C@@H]2O[C@H](COP(=O)([O-])OP(=O)([O-])OC[C@H]3O[C@@H](N4C=NC5=C4N=CN=C5N)[C@H](O)[C@@H]3O)[C@@H](O)[C@H]2O)=C1>>C[C@@H]1CC(=O)CC(C)(C)C1=O.NC(=O)C1=CN([C@@H]2O[C@H](COP(=O)([O-])OP(=O)([O-])OC[C@H]3O[C@@H](N4C=NC5=C4N=CN=C5N)[C@H](O)[C@@H]3O)[C@@H](O)[C@H]2O)C=CC1.[H+]
Status: approved, chemically balanced.

Enzymes curated in Swiss-Prot (1 proteins, 1 organisms):
- Leifsonia aquatica (Corynebacterium aquaticum): lvr, Levodione reductase (Q9LBG2)

Literature: PMID:12621044

These participants make up RHEA:46676: (4R)-hydroxy-(6R)-2,2,6-trimethylcyclohexanone + NAD(+) = (6R)-2,2,6-trimethyl-1,4-cyclohexanedione + NADH + H(+)
